# CASR-FLNA complex

Organism: Homo sapiens
Source: CORUM
Cell line: HEK-293 cells
Purification: coimmunoprecipitation; fluorescence microscopy
Reference: PMID 11390379

The functional importance of the CASR-FLNA complex was documented by transiently expressing CASR in M2 melanoma cells that lack filamin, or in A7 melanoma cells that stably express filamin, and demonstrating that CASR activated ERK only in the presence of filamin (PMID: 11390379).

Subunits (2):
- CASR (calcium sensing receptor): Extracellular calcium-sensing receptor
- FLNA (filamin A): Filamin-A

Functions: G protein-coupled receptor signaling pathway; positive regulation of ERK1 and ERK2 cascade
